Complex: High-throughput cluster 49
Organism: Saccharomyces cerevisiae S288C
Source: YHTP2008, clusters from affinity purification and mass spectrometry

Subunits:
ABP1
ACT1
BSP1
CMD1
CRN1
INP52
MLC1
RVS161
SAC6
YNL208W

Related known complex: Actin-associated proteins; Actin; SPB components